2-(4'-methoxybenzenesulfonyl)-2,3,4,9-tetrahydro-1H-pyrido(3,4-b)indole-3-carboxylic acid amide
Homo sapiens, Comparative Toxicogenomics Database, MeSH C000592767

Interactions in context:
- 2-(4'-methoxybenzenesulfonyl)-2,3,4,9-tetrahydro-1H-pyrido(3,4-b)indole-3-carboxylic acid amide inhibits the reaction [CYP2B6 protein results in increased hydroxylation of Bupropion] (PMID 27387538)
